MNXR202434: reaction in the MetaNetX namespace

Reaction: xanthine (MNXM174) [side 1] + Na(+) (MNXM27) [side 1] = xanthine (MNXM174) [side 2] + Na(+) (MNXM27) [side 2]
Mass and charge balanced. Transport between compartments.
Compounds:
- xanthine (MNXM174; chebi:17712), C5H4N4O2, charge 0, SMILES O=C1NC(=O)C2=C(NC=N2)N1
- Na(+) (MNXM27; chebi:29101), Na, charge 1, SMILES [Na+]

The same reaction in each source database:
- Rhea 76291: xanthine(out) + Na(+)(out) = xanthine(in) + Na(+)(in)
